MNXR181333: alcohol dehydrogenase [NAD(P)+]

Reaction: NADP(+) + (R)-alpha-terpineol = (S)-(-)-citronellal + NADPH
Not balanced or not checked.
Compounds:
- NADP(+) (MNXM5; chebi:58349), C21H25N7O17P3, charge -3, SMILES NC(=O)C1=CC=C[N+]([C@@H]2O[C@H](COP(=O)([O-])OP(=O)([O-])OC[C@H]3O[C@@H](N4C=NC5=C4N=CN=C5N)[C@H](OP(=O)([O-])[O-])[C@@H]3O)[C@@H](O)[C@H]2O)=C1
- (R)-alpha-terpineol (MNXM734482; chebi:300), C10H18O, charge 0, SMILES CC1=CC[C@H](C(C)(C)O)CC1
- (S)-(-)-citronellal (MNXM6560; chebi:368), C10H18O, charge 0, SMILES CC(C)=CCC[C@H](C)CC=O
- NADPH (MNXM738702; chebi:57783), C21H26N7O17P3, charge -4, SMILES NC(=O)C1=CN([C@@H]2O[C@H](COP(=O)([O-])OP(=O)([O-])OC[C@H]3O[C@@H](N4C=NC5=C4N=CN=C5N)[C@H](OP(=O)([O-])[O-])[C@@H]3O)[C@@H](O)[C@H]2O)C=CC1
EC numbers: 1.1.1.71 (alcohol dehydrogenase [NAD(P)(+)])

The same reaction in each source database:
- ModelSEED rxn35998 (alcohol dehydrogenase [NAD(P)+]; ALCOHOL-DEHYDROGENASE-NADP+-RXN.c.metaexp.CPD-14023_CPD-7986_NADP_NADPH; alcohol dehydrogenase [NAD(P)]; alcohol:NAD(P)+ oxidoreductase; aldehyde reductase (NADPH/NADH); retinal reductase): NADP + H+ + (R)-(+)-alpha-Terpineol = NADPH + (S)-(-)-Citronellal
